# 2-Deoxy-D-glucose
KEGG compound C00586
Also called: 2-Deoxy-D-arabino-hexose; D-arabino-2-Deoxyhexose

Properties
Formula: C6H12O5
Exact mass: 164.0685
Mol weight: 164.16

Reactions
2-Deoxy-D-glucose 6-phosphate + H2O <=> 2-Deoxy-D-glucose + Orthophosphate (R02587, EC 3.1.3.68)
2-Deoxy-alpha-D-glucoside + H2O <=> Alcohol + 2-Deoxy-D-glucose (R02588, EC 3.2.1.112)

Classification
Compounds with biological roles > Carbohydrates > Monosaccharides > Deoxy sugars

Cross-references
CAS: 154-17-6
PubChem: 3865
PDB-CCD: RR7[PDBj] Z61[PDBj]
NIKKAJI: J59.831C
